The Selenoprotein P Receptor (SelP-Receptor) Family (TC 9.B.87) (part 2 of 2)

Transporter Classification Database family. Class 9: Incompletely Characterized Transport Systems; subclass 9.B: Putative transport proteins. Superfamily: Receptor Ankyrin Repeat Domain-containing (Ank) Superfamily. 61 transport systems.

9.B.87.1.30  Crumbs homolog 2 of 1285 aas and 2 TMSs, N- and C-terminal. It inhibits gamma-secretase-dependent cleavage of APP and secretion of amyloid-beta peptide 40 and amyloid-beta peptide 42, and thereby inhibits gamma-secretase-dependent Notch transcription (Mitsuishi et al. 2010).
Example: Crb2 of Homo sapiens
Protein: CRB2 (Q5IJ48) - Protein crumbs homolog 2 - Homo sapiens (Human) - 2 TMS - Secreted

9.B.87.1.31  CD44 of 742 aas and 2 TMSs, N- and C-terminal. It is a cell-surface receptor that plays a role in cell-cell interactions, cell adhesion and migration, helping the cells to sense and respond to changes in the tissue microenvironment (Crosby et al. 2009, Yoshida et al. 2012). It participates thereby in a wide variety of cellular functions including the activation, recirculation and homing of T-lymphocytes, hematopoiesis, inflammation and response to bacterial infection (Funaro et al. 1994). CD44 enhances Na+/H+ exchanger isoform-1 (NHE1) activity, causing ECM remodeling and tumor invasion (Suleiman et al. 2018). Transmembrane proteins, CD51/61 and CD44 facilitate cell adhesion, and are commonly found on the surfaces of cancer cells (Mori et al. 2023). It may play a role in osteoporosis (Wu et al. 2023). CD44 regulates Epac1-mediated beta-adrenergic-receptor-induced Ca2+-handling abnormalities implicated in cardiac arrhythmias (Chan et al. 2023). CD44 is a single-chain transmembrane receptor that exists in multiple forms due to alternative mRNA splicing and post-translational modifications. CD44 is the main cell surface receptor for hyaluronan as well as other extracellular matrix molecules, cytokines, and growth factors that play important roles in physiological processes (such as hematopoiesis and lymphocyte homing) and the progression of various diseases, the predominant one being cancer (Skandalis 2023). The CD44 intracellular domain interacts with various cytoplasmic effectors regulating cell-trafficking machinery, signal transduction pathways, the transcriptome, and vital cell metabolic pathways (Skandalis 2023). Thus, CD44 as well as CD147 (basigin) have been considered as chaparone proteins for membrane functions such as trasport (Chiu et al. 2025).
Example: CD44 of Homo sapiens
Protein: CD44 (P16070) - CD44 antigen - Homo sapiens (Human) - 1 TMS - Cell membrane / Single-pass type I membrane protein

9.B.87.1.32  The Slit homolog 2 protein of 1529 aas and one N-terminal TMS. It acts as a molecular guidance cue in cellular migration, which appears to be mediated by interaction with roundabout homolog receptors. During neural development, it is involved in axonal navigation at the ventral midline of the neural tube and projection of axons to different regions. SLIT1 and SLIT2 seem to be essential for midline guidance in the forebrain by acting as a repulsive signal, preventing inappropriate midline crossing by axons projecting from the olfactory bulb (Brose et al. 1999; Niclou et al. 2000). Slit2 prevents macrophage lipid loading by inhibiting CD36-dependent binding and internalization of oxidized low-density lipoprotein (Yusuf et al. 2021). The C-terminal half of the protein resembles members of the family with TC3 9.B.87, while the N-terminal half resembles members of Family with TC# 8.A.43. This protein consists of two domains of about equal sizes, an N-terminal domain homologous to members of TC family 9.B.87 and a C-terminal domain homologous to members of TC family 8.A.43 as revealed using TC BLAST.
Example: Slit2 of Homo sapiens
Protein: SLIT2 (O94813) - Slit homolog 2 protein - Homo sapiens (Human) - Secreted

9.B.87.1.33  Integrin beta subunit 1 precursor of 833 aas and 1 TMS. It is a broadly expressed molecule that modulates the innate immune response of Bombyx mori.(Li et al. 2021).
Example: Integrin β1 of Bombyx mori
Protein: NP_001161754.1 - integrin beta subunit 1 precursor - Bombyx mori - 1 TMS

9.B.87.1.34  Cubilin (CUBN, IFCR) of 3623 aas and one N-terminal TMS plus several C-terminal potential TMSs (residues 2950 - 3 623). It is an endocytic receptor which plays a role in lipoprotein, vitamin and iron metabolism by facilitating their uptake (Kozyraki et al. 1998, Fyfe et al. 2004). It acts together with LRP2 to mediate endocytosis of high-density lipoproteins, GC, hemoglobin, ALB, TF and SCGB1A1, and it acts together with AMN to mediate endocytosis of the CBLIF-cobalamin complex. Reabsorption of albumin, maturation of vitamin D in the kidney and nutrient delivery during embryonic development are probable functions. Cubilin is an atypical receptor, peripherally associated to the plasma membrane. The transmembrane proteins amnionless (AMN) and Lrp2/Megalin are molecular partners contributing to plasma membrane transport and internalization of cubilin (Kozyraki et al. 2022). ABCB6, ABCG2, FECH and CPOX are expressed in meningioma tissue (Spille et al. 2023). Cubilin binds to ALB, MB, Kappa and lambda-light chains, hemoglobin, SCGB1A1, APOA1, high density lipoprotein, and the CBLIF-cobalamin complex. Ligand binding requires calcium. Cubilin serves as a transporter in several absorptive epithelia, including intestine, renal proximal tubules and embryonic yolk sac cells. A short gluten peptide leverages the TG2/LRP-1 pathway; this pathway can be used to endocytose and degrade representative secreted, cell surface, and transmembrane proteins, notably streptavidin, the vitamin B12 receptor, cubilin, and integrin alpha(v)beta(5). Optimization of these prototypical molecules could generate pharmacologically relevant LYTAC agents (Loppinet et al. 2023).
Example: CUBN of Homo sapiens
Substrates: lipoprotein, cyanocob(III)alamin, iron atom
Protein: CUBN (O60494) - Cubilin - Homo sapiens (Human) - Apical cell membrane / Peripheral membrane protein

9.B.87.1.35  α-Tectorin of 2155 aas and one N-terminal TMS as well as several mildly hydrophobic potential TMSs. The tectorial membrane is an extracellular matrix of the inner ear that covers the neuroepithelium of the cochlea and contacts the stereocilia bundles of specialized sensory hair cells. Sound induces movement of these hair cells relative to the tectorial membrane, deflects the stereocilia and leads to fluctuations in hair-cell membrane potential, transducing sound into electrical signals (Huang and Qian 2022).
Example: Alpha-tectorin of Homo sapiens
Protein: TECTA (O75443) - Alpha-tectorin - Homo sapiens (Human) - Cell membrane / Lipid-anchor / Extracellular side

9.B.87.1.36  Cysteine-rich motor neuron 1 protein, CRIM1 of 1036 aas and two TMSs, N- and C-terminal. It may play a role in CNS development by interacting with growth factors implicated in motor neuron differentiation and survival. It may also play a role in capillary formation and maintenance during angiogenesis. It modulates BMP activity by affecting its processing and delivery to the cell surface (Glienke et al. 2002). Crim1 additionally inhibits angiotensin II-induced hypertrophy and preserves Kv4.2 expression in cardiomyocytes (He et al. 2022).
Example: CRIM1 of Homo sapiens
Protein: CRIM1 (Q9NZV1) - Cysteine-rich motor neuron 1 protein - Homo sapiens (Human) - 1 TMS - Cell membrane / Single-pass type I membrane protein

9.B.87.1.37  Latent-transforming growth factor beta-binding protein 1, LTBP or TGFbeta1, of 1721 aas and 1 N-terminal TMS. It is a key regulator of transforming growth factor beta (TGFB1, TGFB2 and TGFB3) that controls TGF-beta activation by maintaining it in a latent state during storage in the extracellular space (Miyazono et al. 1991). Tea polyphenols (TPs) are the main active substances in tea that have many beneficial effects, such as anti-inflammation, antioxidant, anti-cancer and metabolic regulation. They protect the mammary gland by enhancing its antioxidant capacity and down-regulating the TGF-beta1/p38/JNK pathway (Xu et al. 2022).
Example: LTBP of Homo sapiens
Protein: LTBP1 (Q14766) - Latent-transforming growth factor beta-binding protein 1 - Homo sapiens (Human) - Secreted

9.B.87.1.38  Low-density lipoprotein receptor-related protein 1B isoform X1 of 4654 aas and 2 TMSs, N-terminal and near the C-terminus of the protein.
Example: Receptor and protease of Danio rerio (Zebrafish)
Protein: XP_021325253.1 - low-density lipoprotein receptor-related protein 1B isoform X1 - Danio rerio - 1 TMS

9.B.87.1.39  Integrin β-like protein A of 1927 aas and 2 TMSs, N- and C-terminal, Sib1 of the TM9 (Phg1) family. Serves as an intramembrane cargo receptor controlling exocytosis and surface localization of a subset of membrane proteins (Perrin et al. 2015).
Example: Sib1 of Dictyostelium discoideum (Slime mold)
Protein: sibA (Q54KF7) - Integrin beta-like protein A - Dictyostelium discoideum (Social amoeba) - 1 TMS - Membrane / Single-pass type I membrane protein

9.B.87.1.40  Slit1 of 1534 aas and It is thought to act as a molecular guidance cue in cellular migration, and its function appears to be mediated by interaction with roundabout homolog receptors. During neural development, it is involved in axonal navigation at the ventral midline of the neural tube and projection of axons to different regions. SLIT1 and SLIT2 (TC# 9.B.87.1.32) together may be essential for midline guidance in the forebrain by acting as repulsive signal preventing inappropriate midline crossing by axons projecting from the olfactory bulb (Basha et al. 2023). This protein, like Slit2 (TC# 9.B.87.1.32) has two halves, the N-terminal half resembles members of TC family 9.B.87 while the C-terminal half resembles members of TC family 8.A.43.
Example: SLIT1 of Homo sapiens
Protein: SLIT1 (O75093) - Slit homolog 1 protein - Homo sapiens (Human) - Secreted

9.B.87.1.41  Slit3 of 1523 aas and one N-terminal TMS. Like SLIT1 and SLIT2, SLIT3 consists of two domains, the N-terminal domain resembles members of TC family 9.B.87 while the C-terminal domain resembles members of TC family 8.A.43.
Example: SLIT3 of Homo sapiens
Protein: SLIT3 (O75094) - Slit homolog 3 protein - Homo sapiens (Human) - 1 TMS - Secreted

9.B.87.1.42  Low density lipoprotein receotor, LDLR, of 860 aas and 2 TMSs, N- and C-terminal. It binds LDL, the major cholesterol-carrying lipoprotein of plasma, and transports it into cells by endocytosis. In order to be internalized, the receptor-ligand complexes must first cluster into clathrin-coated pits (Davis et al. 1986). The LDL receptor and its family members serve as the cellular receptors for vesicular stomatitis virus (Finkelshtein et al. 2013). LDLR deficiency promotes osteoclastogenesis by upregulating c-fos and NFATc1 expression, reducing cancellous bone mass in LDLR(-/-) mice (Qi et al. 2022).
Example: LDLR of Homo sapiens [anLDL receptor deficiency reduced bone mass in mice via the c-fos/NFATc1 pathway.]
Protein: LDLR (P01130) - Low-density lipoprotein receptor - Homo sapiens (Human) - 1 TMS - Cell membrane / Single-pass type I membrane protein

9.B.87.1.43  Wh)eat germ lecting of 171 aas and 0 TMSs. It is a putative phytosiderophore (PS) efflux transporter (Meena et al. 2024).
Example: PS efflux porter of Triticum aestivum (wheat)
Substrates: iron atom
Protein: 9WGA_A - A Chain A, WHEAT GERM LECTIN - Triticum aestivum

9.B.87.1.44  Nidogen-2 of 1368 aas and 1 N-terminal TMS plus two possible TMSs at residues 550 and 1140. There are three internal repeats of a similar sequence of 29 aas (875 - 903, 952 - 981, and 95 - 124 residues). This repeat is present in single copy in TC# 8.A.237.1.3..
Example: Nidogen-2 of Conger conger (European conger)
Protein: XP_061112945.1 - nidogen-2 - Conger conger - 1 TMS

9.B.87.1.45  ApoER2 of 963 aas and one N-terminal TMSs. It may act with selenoprotein, SeP to transport SeP across membranes (Mizuno et al. 2023).
Example: ApoER2 of Homo sapiens
Protein: SELENOP (P49908) - Selenoprotein P - Homo sapiens (Human) - Secreted

9.B.87.1.46  Endosialin, also known as tumor endothelial marker1 or CD248, is a transmembrane glycoprotein of 757 aas and 2 TMSs, one at the N-terminus and one at the C-termini. CD248 is mainly expressed in cancer-associated fibroblasts (CAFs) in hepatocellular carcinoma (HCC). Endosialin inhibits CD8+ T cell infiltration by inhibiting the expression and secretion of CXCL9/10 in CAFs, thus promoting HCC progression (Gan et al. 2024).
Example: Endosialin of Homo sapiens
Protein: Cd248 (Q91V98) - Endosialin - Mus musculus (Mouse) - 2 TMS - Membrane / Single-pass type I membrane protein

9.B.87.1.47  Reelin (RELN) of 3460 aas and 1 N-terminal TMS, possibly with more in this very large protein. Extracellular matrix serine protease secreted by pioneer neurons that plays a role in layering of neurons in the cerebral cortex and cerebellum by coordinating cell positioning during neurodevelopment. Regulates microtubule function in neurons and neuronal migration. Binding to the extracellular domains of lipoprotein receptors VLDLR and LRP8/APOER2 induces tyrosine phosphorylation of DAB1 and modulation of TAU phosphorylation. Affects migration of sympathetic preganglionic neurons in the spinal cord, where it seems to act as a barrier to neuronal migration. Enzymatic activity is important for the modulation of cell adhesion. Variants in RELN can cause neurodevelopmental disorders (Afridi et al. 2024).
Example: RELN of Homo sapiens
Protein: RELN (P78509) - Reelin - Homo sapiens (Human) - 1 TMS - Secreted

9.B.87.1.48  
Protein: TENM4 (Q6N022) - Teneurin-4 - Homo sapiens (Human)

9.B.87.1.49  
Protein: CCN3 (P48745) - CCN family member 3 - Homo sapiens (Human) - Secreted

9.B.87.1.50  
Protein: CCN2 (P29279) - CCN family member 2 - Homo sapiens (Human) - Secreted

9.B.87.2.1  Astrotactin-1, Astn1, of 1174 aas and 3 potential TMSs, one N-terminal, and two near residues 160 and 380, with a MACPF domain. It is a neuronal adhesion molecule that is required for glial-guided migration of young postmitotic neuroblasts in cortical regions of the developing brain, including the cerebrum, hippocampus, cerebellum and olfactory bulb. It functions in proliferation and migration of Schwann cells (Yi et al. 2016).
Example: Astrotactin-1 of Homo sapiens
Protein: ASTN1 (O14525) - Astrotactin-1 - Homo sapiens (Human) - 2 TMS - Membrane / Multi-pass membrane protein

9.B.87.3.1  The microneme organelles of Toxoplasma gondii tachyzoites release protein complexes (MICs), including one composed of the transmembrane protein MIC6 plus MIC1 and MIC4, all with 1 or 2 TMSs (Sawmynaden et al. 2008). In this complex, carbohydrate recognition domains of MIC1 and MIC4 are exposed and interact with terminal sialic acid and galactose residues, respectively, of host cell glycans (Costa Mendonça-Natividade et al. 2019). MIC1 (456 aas and 1 TMS)/MIC4 (580 aas and 1 TMS)/MIC6 (349 aas and 1 TMS) form a complex together. MIC1 and MIC4 are adhesins that are required for attachment of the parasite to the host cell prior to invasion (Brecht et al. 2001). MIC1 also ensures correct folding of MIC6 and transport of the MIC6-MIC1-MIC4 complex into the micronemes. MIC1 has a galectin-like domain (Saouros et al. 2005). MIC6 is an escort protein for the two adhesins, MIC1 and MIC4 (Reiss et al. 2001).galectin-like domain
Example: MIC1/4/6 of Toxoplasma gondii [galectin-like domain, galectin-like doma galectin-like domaingalectin-like domain]
Proteins: MIC1 (O00834) - Micronemal protein 1 - Toxoplasma gondii - 1 TMS - Cytoplasmic vesicle; MIC4 (Q9XZH7) - Micronemal protein 4 - Toxoplasma gondii - 1 TMS; MIC6 (Q9XYH7) - Micronemal protein 6 - Toxoplasma gondii - 1 TMS
Structures: 2BVB, 2JH1, 2JH7, 2JHD, 2K2S, 3F53, 3F5A, 3F5E, 2K2T, 2LL3, 2LL4, 4A5V

9.B.87.4.1  Tumor necrosis factor receptor, Ngfr, or Tumor necrosis factor receptor superfamily member 16, Tnfrsf16, or death receptor, p75(NTR), of 427 aas and 3 TMSs, one N-terminal, and two centrally located between residues 220 and 280. It is a low affinity receptor which can bind to NGF, BDNF, NTF3, and NTF4, and it forms a heterodimeric receptor with SORCS2 that binds the precursor forms of NGF, BDNF and NTF3 with high affinity. It has much lower affinity for mature NGF and BDNF (Glerup et al. 2014). It plays a role in the regulation of the translocation of GLUT4 to the cell surface in adipocytes and skeletal muscle cells in response to insulin, probably by regulating RAB31 activity, and it thereby contributes to the regulation of insulin-dependent glucose uptake (Lin et al. 2015). Inactive variants of p75(NTR) reduce Alzheimer's neuropathology by interfering with amyloid precursor protein (APP) internalization (Yi et al. 2021).
Example: Ngfr of Homo sapiens
Protein: NGFR (P08138) - Tumor necrosis factor receptor superfamily member 16 - Homo sapiens (Human) - 1 TMS - Cell membrane / Single-pass type I membrane protein

9.B.87.4.2  Tumor necrosis factor receptor superfamily member 9, TNFRSF9 or CD137, of 255 aas and 2 TMSs, N- and C-terminal. It is involved in cell signalling and apoptosis. Its gene expressioin is influenced by emodin (Cheng et al. 2021) and activated by flavan-3-ols (Ishii et al. 2021).
Example: CD137 of Homo sapiens
Protein: TNFRSF9 (Q07011) - Tumor necrosis factor receptor superfamily member 9 - Homo sapiens (Human) - 1 TMS - Membrane / Single-pass type I membrane protein

9.B.87.5.1  All-trans retinoic acid-induced differentiation factor, ATRAID or APR3 with 229 aas and 2 TMSs, N- and C-terminal. It promotes osteoblast cell differentiation and terminal mineralization and plays a role in inducing cell cycle arrest via inhibiting CCND1 expression in the all-trans-retinoic acid (ATRA) signal pathway. In osteoclasts, it forms a transporter complex with ATRAID for nitrogen-containing-bisphophonates (N-BPs) and is required for releasing N-BP molecules that have trafficked to lysosomes through fluid-phase endocytosis into the cytosol (Yu et al. 2018). APR3 (Apoptosis-related protein 3) plays roles in cancer, affecting apoptosis, autophagy, oxidative stress, and cancer therapy (Zhang et al. 2023). APR3 is located in lysosomal membranes where it contributes to lysosomal activity.
Example: ATRAID (APR3) of Homo sapiens
Protein: ATRAID (Q6UW56) - All-trans retinoic acid-induced differentiation factor - Homo sapiens (Human) - 2 TMS - Nucleus envelope

9.B.87.5.2  Uncharacterized protein of 253 aas and 2 TMSs, N- and C-terminal.
Example: UP of Pomphorhynchus laevis
Protein: KAI0980218.1 - hypothetical protein GJ496_003607 - Pomphorhynchus laevis - 1 TMS

9.B.87.5.3  Uncharacterized protein of 767 aas and possibly 6 TMSs in a 1 (residues 370 - 390) + 4 (residues 460 - 570 in a 2 + 2 TMS arrangement) + 1 (C-terminal) TMS arrangement. The N-terminal region of this proteins shows sequence similarity with members of TC family 8.A.24 while the C-termnal region shows sequence similarity to TC sub-family 9.B.87.5.
Example: UP of Homo sapiens
Protein: KHJ47930.1 - hypothetical protein D918_02089 - Trichuris suis - 1 TMS

9.B.87.5.4  All-trans retinoic acid-induced differentiation factor, isoform X3 (ATRAID-X3) of 285 aas and 2 TMSs, N- and C-terminal.
Example: ATRAID-X3 of Sceloporus undulatus (fence lizard)
Protein: XP_042300222.1 - all-trans retinoic acid-induced differentiation factor isoform X3 - Sceloporus undulatus - 1 TMS

9.B.87.5.5  Apoptosis-related protein of 303 aas and 2 TMSs, one at residues 80 - 110, and one near the C-termius at residues 260 - 280.
Example: ARP of Echinococcus granulosus
Protein: XP_024345986.1 - Apoptosis-related protein - Echinococcus granulosus - 3 TMS

9.B.87.5.6  All-trans retinoic acid-induced differentiation factor. ATRAID, isoform X1 of 236 aas and 2 TMSs, N- and C-terminal.
Example: ATRAID-X1 of Hydra vulgaris
Protein: XP_047140742.1 - all-trans retinoic acid-induced differentiation factor isoform X1 - Hydra vulgaris - 1 TMS

9.B.87.5.7  Uncharacterized protein of 464 aas and probably two TMSs, one N-terminal and one at residues 190 - 210.
Example: UP of Rotaria sp. Silwood1
Protein: CAF3382096.1 - unnamed protein product - Rotaria sp. Silwood1 - 2 TMS